FHIP1A-DT (Homo sapiens): relations recorded in Comparative Toxicogenomics Database

FHIP1A-DT is affected by Lactic Acid [PMID 30851411].